# CD38
Class: protein
Family: Abscisic acid receptor complex; CD molecules
Genes: human CD38; mouse Cd38; rat Cd38

Ligands:
- Approved drug: daratumumab (antibody, antagonist, selective; pKd 8.2; human)
- Approved drug: felzartamab (antibody, binding; pEC50 9.5; human; PMID 41497985)
- Approved drug: isatuximab (antibody, binding, selective; pKd 8.5-10.0; human)
- mezagitamab (antibody, binding; pKd 8.3; human)
- MK-0159 (inhibitor, inhibition; pIC50 8.5; mouse; PMID 35762533)
- MK-0159 (inhibitor, inhibition; pIC50 7.7; human; PMID 35762533)